Organism: Listeriaceae
Source: RegPrecise 3
Regulator type: Transcription factor
Regulation mode: repressor
Genomes: Listeria monocytogenes EGD-e (25 genes); Listeria innocua Clip11262 (25 genes); Listeria welshimeri serovar 6b str. SLCC5334 (22 genes); Listeria seeligeri serovar 1/2b str. SLCC3954 (22 genes)
Most common sites: TAATAAGAACGTATATTCGGTTTT, AAATACGAATAAATGTTCGCTTTT, AAAAACGAACCTTTGTTTGCATAT, AAATAAGAACAAATGTTTGTATGG, AAATAAAAACATATGTTCGGTGGT, AAACACGAACACACTTTCTTTTTT

Regulated gene orthologs, most conserved first:
- yhaO (Predicted DNA double-strand break repair protein): 4 of 4 genomes (lmo2222, lin2325, lwe2239, lse_2202)
- yhaN (Putative DNA double-strand break repair ATPase): 4 of 4 genomes (lmo2221, lin2324, lwe2238, lse_2201)
- yhaM (Predicted 3'-5' exoribonuclease): 4 of 4 genomes (lmo2220, lin2323, lwe2237, lse_2200)
- lin1681 (Conserved hypothetical protein): 4 of 4 genomes (lmo1640, lin1681, lwe1656, lse_1561)
- tag (DNA-3-methyladenine glycosylase (EC 3.2.2.20)): 4 of 4 genomes (lmo1639, lin1680, lwe1655, lse_1560)
- lin1679 (Putative carboxypeptidase): 4 of 4 genomes (lmo1638, lin1679, lwe1654, lse_1559)
- lmo2675 (Conserved hypothetical protein): 4 of 4 genomes (lmo2675, lin2822, lwe2624, lse_2581)
- uvrX (Predicted UV-damage repair protein UvrX): 4 of 4 genomes (lmo2676, lin2823, lwe2625, lse_2582)
- uvrB (Excinuclease ABC, subunit B): 4 of 4 genomes (lmo2489, lin2632, lwe2437, lse_2389)
- uvrA (Excinuclease ABC, subunit A): 4 of 4 genomes (lmo2488, lin2631, lwe2436, lse_2388)
- recA (DNA recombinase A): 4 of 4 genomes (lmo1398, lin1435, lwe1414, lse_1315)
- lexA (SOS-response repressor and protease LexA (EC 3.4.21.88)): 4 of 4 genomes (lmo1302, lin1340, lwe1317, lse_1219)
- guaA (Probable GMP synthase): 4 of 4 genomes (lmo1301, lin1339, lwe1316, lse_1218)
- addB (ATP-dependent nuclease, subunit B): 4 of 4 genomes (lmo2268, lin2369, lwe2283, lse_2247)
- addA (ATP-dependent nuclease, subunit A): 4 of 4 genomes (lmo2267, lin2368, lwe2282, lse_2246)
- yisK (Conserved hypothetical protein): 4 of 4 genomes (lmo2266, lin2367, lwe2281, lse_2245)
- PF07457 (Conserved hypothetical protein): 4 of 4 genomes (lmo2265, lin2366, lwe2280, lse_2244)
- dinP (DNA polymerase IV (EC 2.7.7.7)): 4 of 4 genomes (lmo1975, lin2082, lwe1994, lse_1955)
- pcrA (ATP-dependent DNA helicase UvrD/PcrA): 4 of 4 genomes (lmo1759, lin1871, lwe1776, lse_1731)
- ligA (DNA ligase (EC 6.5.1.2)): 4 of 4 genomes (lmo1758, lin1870, lwe1775, lse_1730)
- yerH (Putative lipoprotein): 4 of 4 genomes (lmo1757, lin1869, lwe1774, lse_1729)
- dnaE (DNA polymerase III alpha subunit (EC 2.7.7.7)): 4 of 4 genomes (lmo1574, lin1609, lwe1587, lse_1489)
- srmB (DinG family ATP-dependent helicase CPE1197): 2 of 4 genomes (lmo0157, lin0195)
- yxeH (Cof-like hydrolase): 2 of 4 genomes (lmo0158, lin0196)
- int (Integrase): 2 of 4 genomes (lmo2332, lin2426)

Regulog: LexA - Listeriaceae
Biological process: SOS response
Effector: DNA damage
Regulator family: LexA
